Overview of the mitochondrial unfolded protein response (UPRmt) signaling in Caenorhabditis elegans
The mitochondrial unfolded protein response, a conserved stress response pathway with implications in health and disease. Virginija Jovaisaite, et al. J Exp Biol. 2014 Jan 1;217(1):137-143. PMC3867496, F1

Overview of the mitochondrial unfolded protein response (UPRmt) signaling in Caenorhabditis elegans. Chaperones heat shock protein (HSP)-6, HSP-60 and the protease CLPP-1 perform protein quality control in the mitochondria. When unfolded, misfolded or unassembled proteins accumulate in the matrix, CLPP-1 cleaves the proteins into short peptides, which are exported by the transporter HAF-1 into the cytoplasm and thereby inhibit mitochondrial protein import. As a result, the transcription factor ATFS-1 cannot be imported into mitochondria for degradation, and therefore translocates to the nucleus, where, presumably in a complex with small ubiquitin-like protein UBL-5 and homeodomain-containing transcription factor DVE-1, it activates the transcription of stress response genes, which reconstitute mitochondrial homeostasis. In a complementary pathway, reactive oxygen species (ROS), generated by oxidative phosphorylation (OXPHOS) complexes (I–V) under stress, activate GCN-2 kinase, which inhibits cytosolic protein translation by phosphorylation of eukaryotic translation initiation factor 2α (eIF2α), thus reducing the protein-folding load in the mitochondria. TIM, translocase of inner membrane complex; TOM, translocase of outer membrane complex; NLS, nuclear localization/export sequence; MTS, mitochondrial targeting sequence; mt, mitochondria.

Candidate Caenorhabditis elegans genes, from OCR of the figure and alias matching: gon-2, hsp-60, atfs-1, ubl-5, haf-1, dve-1
